L-isoleucine biosynthesis in Sinorhizobium fredii (strain NBRC 101917 / NGR234)

Class: Amino-acid biosynthesis

Sub-pathway: 2-oxobutanoate from L-threonine
Step 1 of 1: Putative threonine dehydratase, gene NGR_a01490, UniProt P55664, EC 4.3.1.19
  L-threonine = 2-oxobutanoate + NH4(+) [RHEA:22108]
  Cofactors: pyridoxal 5'-phosphate

Sub-pathway: L-isoleucine from 2-oxobutanoate
Step 2 of 4: Ketol-acid reductoisomerase (NADP(+)), gene ilvC (NGR_c19760), UniProt C3ME70, EC 1.1.1.86
  (2R)-2,3-dihydroxy-3-methylbutanoate + NADP(+) = (2S)-2-acetolactate + NADPH + H(+) [RHEA:22068]
  (2R,3R)-2,3-dihydroxy-3-methylpentanoate + NADP(+) = (S)-2-ethyl-2-hydroxy-3-oxobutanoate + NADPH + H(+) [RHEA:13493]
  Cofactors: Mg(2+)
  Evidence for the pathway: by sequence model
Step 3 of 4: Dihydroxy-acid dehydratase, gene ilvD (NGR_c28820), UniProt C3MIR3, EC 4.2.1.9
  (2R)-2,3-dihydroxy-3-methylbutanoate => 3-methyl-2-oxobutanoate + H2O [RHEA:24809]
  (2R,3R)-2,3-dihydroxy-3-methylpentanoate => (S)-3-methyl-2-oxopentanoate + H2O [RHEA:27694]
  Cofactors: [2Fe-2S] cluster, Mg(2+)
  Evidence for the pathway: by sequence model
